Candidate Homo sapiens genes, from OCR of the figure and alias matching: HIF1A, EPAS1, HIF3A, VHL, ARNT, ARNT2, BMAL1, PDC, PIK3CA, PIK3CB, PIK3CD, PIK3CG, PIK3R3, PIK3R4, PIK3R5, PIK3R6, PIK3R1, PIK3R2, EPHB2, MAPK1, MAPK3

Caption: Pathway of HIF activation in hypoxia. Adapted from Lee et al. (). Under normoxic conditions, PHD enzymes hydroxylate proline residues in the HIFα subunit, in an oxygen-dependent manner. The hydroxylated residues are bound by VHL, which ubiquitinates HIFα allowing recognition and destruction of HIFα by the proteasome. Under hypoxic conditions, hydroxylation cannot occur and HIFα can instead translocate to the nucleus, bind HIFβ and other cofactors to activate transcription of target genes. HIF accumulation can also result from PHD inhibition by succinate or ROS, or by increased transcription and translation due to a ROS induced, ERK and PI3K mediated pathway. ERK, extracellular-signal related kinase; HIF, hypoxia-inducible factor; PHD, prolyl hydroxylase domain proteins; PI3K, phosphoinositide 3-kinase; VHL, Von Hippel Lindau protein.
Paper: Hypoxia-Inducible Factors as Key Players in the Pathogenesis of Non-alcoholic Fatty Liver Disease and Non-alcoholic Steatohepatitis. Lorenz M. W. Holzner, et al. Front Med (Lausanne). 2021;8:753268. PMC8526542, F1
Pathway figure: Hypoxia-Inducible Factors as Key Players in the Pathogenesis of Non-alcoholic Fatty Liver Disease and Non-alcoholic Steatohepatitis
